A biochemical reaction

[Equation]
O-Succinyl-L-homoserine + L-Selenocysteine <=> L-Selenocystathionine + Succinate

[Compounds]
Succinate (C00042, C4H6O4)
O-Succinyl-L-homoserine (C01118, C8H13NO6)
L-Selenocysteine (C05688, C3H7NO2Se)
L-Selenocystathionine (C05699, C7H14N2O4Se)

[Substrate-product pairs]
Succinate / O-Succinyl-L-homoserine (RC00020)
L-Selenocysteine / L-Selenocystathionine (RC00056)

[Pathways]
Selenocompound metabolism (map00450)
Metabolic pathways (map01100)

Name of this reaction: O4-succinyl-L-homoserine:L-selenocysteine Se-(3-amino-3-carboxypropyl)transferase
KEGG reaction R04946
Also called: O-succinyl-L-homoserine succinate-lyase (adding selenocysteine)

[Enzymes]
4.2.99.10 Transferred to (EC 2.5.1.48)

[Orthologs]
cystathionine gamma-synthase (metB, K01739): budding yeast STR2, HSU1, YML082W; Arabidopsis AT1G33320, MTO1; E. coli metB
